Pathway figure: Of helper-dependent Adenoviral vectors in CRISPR-cas9-mediated lung gene therapy
Paper: Potential of helper-dependent Adenoviral vectors in CRISPR-cas9-mediated lung gene therapy. Ranmal Avinash Bandara, et al. Cell Biosci. 2021;11:145. PMC8305863, F2
Automatic matches of the figure's words to Homo sapiens gene names (unchecked): NOD2, IL18, APC, IRF3, TBK1, MYD88, TRAF6, CGAS, IRF7, TLR4, TLR9, CD4, BCR

Caption: Host immune responses to adenoviral vectors. (Left side) Innate immune responses. Innate immune responses to adenoviral vectors are triggered through the recognition of adenoviral pathogen-associated molecular patterns (PAMPs), including viral capsid proteins and viral nucleic acids, by pattern recognition receptors (PRRs). PPRs involved in recognition of adenoviral PAMPS include Toll-like receptors (TLRs), such as TLR4 which interacts with viral capsid proteins at the cell surface and TLR9 which recognizes viral DNA in endosomes, and cytosolic retinoic acid-inducible gene I (RIG-I) receptor. TLR4 triggers an intracellular signaling pathway mediated by proteins including myeloid differentiation primary response gene 88 (MyD88), TNF receptor-associated factor 6 (TRAF6), IL-1 receptor-associated kinase (IRAK). This activates nuclear factor-κB (NF-κB) through a kinase IKK (I-kB kinase) and interferon (IFN) regulatory factors, such as IRF3 and IRF7, resulting in expression of cytokines and chemokines, including type I IFNs. TLR9 recognizes viral dsDNA in the endosome converging the signal to the same pathway. RIG-I recognizes viral RNA 1 and 2 (VAI/II) transcribed by RNA polymerase III and channel the information to the same pathway through IKK. In addition, another class of PRRs, nucleotide-binding oligomerization domain-like receptors (NLRs), NOD2 and NALP3, recognizes dsDNA in the cytosol and activates the inflammasome leading to the upregulation of the same pathways. Finally, the cyclic GMP-AMP synthase/ stimulator of IFN genes (cGAS/STING) pathway can also recognize cytosolic viral DNA also leading to the upregulation of the same pathway. As HD-Ad does not contain viral coding sequences, it will not produce viral RNAs. (Right side) Adaptive immune responses. T cells recognize antigen presented on major histocompatibility complex (MHC) by antigen presenting cells (APCs), commonly dendritic cells. CD4 + T cells produce cytokines and activate CD8 + T cells and B cells. CD8 + T cells kill infected cells via ADCC. Some T cells become memory T cells, which can be quickly converted into a large number of effector T cells upon re-exposure to the same antigens. B cells recognize antigen via the B cell receptor (BCR) and can be activated with or without the help of T cells. Activated B cells differentiate into plasma cells which produce antibodies, and memory B cells which have a longer life span and help mount a rapid adaptive immune response. The part of the innate immune response is adapted from “Immunology of Adenoviral Vectors in Cancer Therapy. Molecular therapy” by Shaw AR, Suzuki M, 2019, Mol Ther Methods Clin 15:418–429 []
